MNXR206107: reaction in the MetaNetX namespace

Reaction: N,N'-diacetylchitobiosyldiphosphodolichol [side 1] = N,N'-diacetylchitobiosyldiphosphodolichol [side 2]
Mass and charge balanced. Transport between compartments.
Compounds:
- N,N'-diacetylchitobiosyldiphosphodolichol (MNXM738982; chebi:12427), C41H72N2O17P2, charge 0, SMILES CC(=O)N[C@H]1[C@@H](OP(=O)(O)OP(=O)(O)OCCC(C)CC/C=C(/C)CC/C=C(\C)CC/C=C(\C)CCC=C(C)C)O[C@H](CO)[C@@H](O[C@@H]2O[C@H](CO)[C@@H](O)[C@H](O)[C@H]2NC(C)=O)[C@@H]1O

The same reaction in each source database:
- VMH N2M2NMASNt: N-Acetyl-beta-D-glucosaminyl-1,2-alpha-D-mannosyl-1,3-(N-acetyl-beta-D-glucosaminyl-1,2-alpha-D-mannosyl-1,6)-(N-acetyl-beta-D-g...  [Golgi] => N-Acetyl-beta-D-glucosaminyl-1,2-alpha-D-mannosyl-1,3-(N-acetyl-beta-D-glucosaminyl-1,2-alpha-D-mannosyl-1,6)-(N-acetyl-beta-D-g...  [extracellular]
- VMH N2M2NMASNtly: N-Acetyl-beta-D-glucosaminyl-1,2-alpha-D-mannosyl-1,3-(N-acetyl-beta-D-glucosaminyl-1,2-alpha-D-mannosyl-1,6)-(N-acetyl-beta-D-g...  [extracellular] => N-Acetyl-beta-D-glucosaminyl-1,2-alpha-D-mannosyl-1,3-(N-acetyl-beta-D-glucosaminyl-1,2-alpha-D-mannosyl-1,6)-(N-acetyl-beta-D-g...  [lysosome]
